Reaction: NADH + naphthalene + H(+) + O2 = (1S,2S)-1,2-dihydronaphthalene-1,2-diol + NAD(+)
Mass and charge balanced.

The same reaction in each source database:
- ModelSEED: NADH + O2 + H+ + Naphthalene = NAD + trans-1,2-Dihydronaphthalene-1,2-diol

Names: naphthalene,NADH:oxygen oxidoreductase (1,2-hydroxylating); naphthalene 1,2-dioxygenase
EC numbers: 1.14.12.12 (naphthalene 1,2-dioxygenase)
Source identifiers: ModelSEED rxn02124
MetaNetX MNXR134338
